Organisms with evidence: Homo sapiens, Mortierella alpina, Arabidopsis thaliana
Source: MetaCyc

Steps:
1. palmitate + coenzyme A + ATP => palmitoyl-CoA + diphosphate + AMP (EC 6.2.1.3)
   enzyme: palmitate:CoA ligase (AMP-forming) [Homo sapiens], encoded by ACSL1 (P33121)
   enzyme: palmitate-CoA ligase [Homo sapiens], encoded by SLC27A2 (O14975); located in peroxisomal membrane, endoplasmic reticulum, peroxisomal lumen
2. malonyl-CoA + palmitoyl-CoA + H+ => 3-oxooctadecanoyl-CoA + CO2 + coenzyme A (EC 2.3.1.199)
   enzyme: 3-oxooctadecanoyl-CoA synthase [Homo sapiens], encoded by ELOVL7 (A1L3X0); located in endoplasmic reticulum membrane, endoplasmic reticulum
   enzyme: palmitoyl elongase [Homo sapiens], encoded by ELOVL6 (Q9H5J4); located in membrane
   enzyme: 3-oxo-stearoyl-CoA synthase [Mortierella alpina], encoded by MALCE1 (C8KHM6)
3. 3-oxooctadecanoyl-CoA + NADPH + H+ => (3R)-3-hydroxyoctadecanoyl-CoA + NADP+ (EC 1.1.1.-)
   enzyme: 3-oxooctadecanoyl-CoA reductase [Homo sapiens], encoded by HSD17B12 (Q53GQ0); located in endoplasmic reticulum membrane, endoplasmic reticulum
   enzyme: 3-oxo-acyl-CoA reductase, gene not recorded
4. (3R)-3-hydroxyoctadecanoyl-CoA => (2E)-octadec-2-enoyl-CoA + H2O (EC 4.2.1.119)
   enzyme: 3-hydroxyacyl-CoA dehydrase, gene not recorded
5. (2E)-octadec-2-enoyl-CoA + NADPH + H+ => stearoyl-CoA + NADP+ (EC 1.3.1.-)
   enzyme: enoyl-CoA reductase, gene not recorded
6. stearoyl-CoA + H2O => H+ + stearate + coenzyme A (EC 3.1.2.2)
   enzyme: stearoyl-CoA hydrolase [Homo sapiens], encoded by ACOT1 (Q86TX2); located in cytosol, cytoplasm
   enzyme: stearoyl-CoA hydrolase [Homo sapiens], encoded by ACOT2 (P49753); located in mitochondrion, mitochondrial lumen, peroxisome
   enzyme: stearoyl-CoA hydrolase [Homo sapiens], encoded by ACOT4 (Q8N9L9); located in peroxisome
   enzyme: Cytosolic acyl coenzyme A thioester hydrolase [Homo sapiens], encoded by ACOT7 (O00154); located in cytosol, mitochondrion, cytoplasm, nuclear lumen
   enzyme: stearoyl-CoA thioesterase [Arabidopsis thaliana], encoded by ACH2 (At1g01710)

Genes (11): ACSL1, SLC27A2, ELOVL7, ELOVL6, MALCE1, HSD17B12, ACOT1, ACOT2, ACOT4, ACOT7, ACH2

Pathway name: stearate biosynthesis I (animals)

Identifier: PWY-5972
Synonyms: stearic acid biosynthesis I (animals)
Pathway class: Stearate Biosynthesis
Linked pathways: stearoyl-CoA -> very long chain fatty acid biosynthesis II -> oleate biosynthesis II (animals and fungi); palmitate -> palmitate biosynthesis I (type I fatty acid synthase)
Expected taxonomic range: Metazoa
Key reactions: palmitoyl elongase
